SIT1
Organism: Homo sapiens
Identifier: Q9Y3P8
Protein name: Signaling threshold-regulating transmembrane adapter 1

Regulation collected from pathway and interaction resources:
- FYN (Tyrosine-protein kinase Fyn) activates SIT1 [HPRD, PhosphoPoint, SPIKE, Wang; PMID 10209036, 16713569]
- LCK (Tyrosine-protein kinase Lck) activates SIT1 [HPRD, PhosphoPoint, SPIKE, TCRcuration, Wang; PMID 10209036, 23109003]
- CSK (Tyrosine-protein kinase CSK) acts on SIT1 [HPRD, PhosphoPoint; PMID 11433379]
- SYK (Tyrosine-protein kinase SYK) acts on SIT1 [HPRD, PhosphoPoint; PMID 10209036]
- ZAP70 (Tyrosine-protein kinase ZAP-70) acts on SIT1 [HPRD, PhosphoPoint; PMID 10209036]
- Binding partners, no direction known: PTPN11 [HPRD, NetPath, SPIKE, Wang; PMID 10209036, 11433379, 11491537]; SIT1 [HPRD, NetPath; PMID 10209036]

Intercellular roles and location: cell surface, plasma membrane, plasma membrane transmembrane, transmembrane, transmembrane predicted
NetPath pathways: T Cell Receptor (TCR)
SignaLink pathways: T-cell receptor